PKNOX1 (PBX/knotted 1 homeobox 1)
Homo sapiens, CollecTRI

Content: signed transcription factor to target gene interactions collected from curated and text-mined resources

Activated targets (9):
- CCL2 (C-C motif chemokine ligand 2): CytReg; PMID 21760952
- GATA1 (GATA binding protein 1): GEREDB; PMID 12732210
- IL10 (interleukin 10): CytReg, ExTRI, GEREDB; PMID 18093541
- INPPL1 (inositol polyphosphate phosphatase like 1): ExTRI, Pavlidis2021; PMID 24052111
- PF4 (platelet factor 4): ExTRI, NTNU curated, TRRUST; PMID 12732210, 15187018
- PTPN6 (protein tyrosine phosphatase non-receptor type 6): SIGNOR, TRRUST; PMID 20864515
- REN (renin): ExTRI, NTNU curated; PMID 15792957
- RNF6 (ring finger protein 6): Pavlidis2021; PMID 26971355
- SYP (synaptophysin): SIGNOR, TRRUST; PMID 20864515

Repressed targets (2):
- PAX3 (paired box 3): GEREDB; PMID 16179863
- FASN (fatty acid synthase): Pavlidis2021; PMID 24052111

Targets with no sign in the literature, counted as activated by default (9):
- ALDH1A2 (aldehyde dehydrogenase 1 family member A2): GEREDB; PMID 20423710
- BCL2L1 (BCL2 like 1): GEREDB; PMID 19103748
- FABP7 (fatty acid binding protein 7): ExTRI; PMID 12771203
- HOXB1 (homeobox B1): ExTRI, GEREDB; PMID 10381567, 16166636
- HOXB2 (homeobox B2): GEREDB; PMID 17875935
- MEIS1 (Meis homeobox 1): TRRUST; PMID 12732210
- NR5A1 (nuclear receptor subfamily 5 group A member 1): Pavlidis2021; PMID 16705164
- PGK2 (phosphoglycerate kinase 2): ExTRI; PMID 17875925
- UGT2B17 (UDP glucuronosyltransferase family 2 member B17): HTRI; PMID 12065766
